GRID1
Organism: Homo sapiens
Protein name: Glutamate receptor ionotropic, delta-1

Ligands in cell-cell communication lists:
1. L-Glutamic acid: listed by MEBOCOST, MetaLinksDB; metabolite receptor; metabolite activation; score 822; PMID 32109663
2. L-Aspartic acid: listed by MetaLinksDB; metabolite activation; score 800